EC 1.8.4.B3: thioredoxin-independent methionine sulfoxide reductases B (BRENDA)
Synonyms: hMsrB2, hMsrB3, NtMsrB1, thioredoxin-independent methionine sulfoxide reductases B
BRENDA pathways: methionine metabolism

Protein in Nicotiana tabacum: MsrB1 (A7U630) (precursor, fragment) [Ding 2007]
Natural substrates and products in Nicotiana tabacum: peptide-L-methionine-(R)-S-sulfoxide + thionein -> peptide-L-methionine + thionein disulfide + H2O [Ding 2007]
Substrates and products in Nicotiana tabacum: dabsyl-L-methionine (R)-S-sulfoxide + bovine liver thionein -> dabsyl-L-methionine + bovine liver thionein + H2O (NtMsrB1) [Ding 2007]; dabsyl-L-methionine (R)-S-sulfoxide + dithiothreitol -> dabsyl-L-methionine + dithiothreitol disulfide + H2O (NtMsrB1) [Ding 2007]; dabsyl-L-methionine (R)-S-sulfoxide + plant Trx-like protein CDSP32 -> dabsyl-L-methionine + ? (NtMsrB1) [Ding 2007]; dabsyl-L-methionine (R)-S-sulfoxide + selenocysteamine -> dabsyl-L-methionine + 2,2'-disulfanediyldiethanamine + H2O (NtMsrB1) [Ding 2007]; NtMsrB1 shows very little activity towards L-methionine (R)-sulfoxide. Escherichia coli thioredoxin can not serve as a reducing agent for NtMsrB1. The Trx-independent MsrB enzyme lacks an additional cysteine (resolving cysteine) that is capable of forming a disulfide bond on the enzyme during the catalytic reaction [Ding 2007]
Localisation in Nicotiana tabacum: chloroplast [Ding 2007]
Source tissue in Nicotiana tabacum: leaf [Ding 2007]
Subunits in Nicotiana tabacum: x * 15200, calculated from sequence [Ding 2007]
Molecular weight in Nicotiana tabacum: 15200 Da (x * 15200, calculated from sequence) [Ding 2007]
Cloning in Nicotiana tabacum: expression in Escherichia coli BL21 [Ding 2007]
Names used in Nicotiana tabacum: NtMsrB1 [Ding 2007]; thioredoxin-independent methionine sulfoxide reductases B [Ding 2007]

Protein in Homo sapiens: MSRB3 (Q8IXL7), MSRB2 (Q9Y3D2) [Sagher 2006]
Substrates and products in Homo sapiens: L-methionine (R)-S-sulfoxide + dithiothreitol -> L-methionine + dithiothreitol disulfide + H2O [Sagher 2006]; L-methionine (R)-S-sulfoxide + thionein -> L-methionine + thionein disulfide + H2O [Sagher 2006]; L-methionine (R)-S-sulfoxide + thioredoxin -> L-methionine + thioredoxin disulfide (reduced thioredoxin is not an efficient reducing agent for hMsrB3. Less than 5% of the activity with dithiothreitol) [Sagher 2006]; L-methionine (R)-S-sulfoxide + thioredoxin -> L-methionine + thioredoxin disulfide + H2O (reduced thioredoxin is not an efficient reducing agent for hMsrB2. Less than 5% of the activity with dithiothreitol) [Sagher 2006]; L-methionine (R)-sulfoxide + dithiothreitol -> L-methionine + dithiothreitol disulfide [Sagher 2006]; zinc-containing metallothionein in the presence of EDTA can serve as a reducing agent. Thioredoxin can reduce oxidized thionein [Sagher 2006]
Names used in Homo sapiens: hMsrB2 [Sagher 2006]; hMsrB3 [Sagher 2006]

References:
[Sagher 2006] Sagher, D.; Brunell, D.; Hejtmancik, J.F.; Kantorow, M.; Brot, N.; Weissbach, H. Thionein can serve as a reducing agent for the methionine sulfoxide reductases (2006), Proc. Natl. Acad. Sci. USA, 103, 8656-8661.
[Ding 2007] Ding, D.; Sagher, D.; Laugier, E.; Rey, P.; Weissbach, H.; Zhang, X.H. Studies on the reducing systems for plant and animal thioredoxin-independent methionine sulfoxide reductases B (2007), Biochem. Biophys. Res. Commun., 361, 629-633.